D-galactose degradation I (Leloir pathway) (MetaCyc pathway; reactions matched in BKMS-react)

- UDP-glucosamine 4-epimerase (EC 5.1.3.16); UDP-glucose 4-epimerase (EC 5.1.3.2) [Homo sapiens GALE; Mus musculus Gale; Saccharomyces cerevisiae S288C GAL10; Escherichia coli K-12 galE; Arabidopsis thaliana UGE1, UGE2, UGE3, UGE4, UGE5; Bacillus subtilis subsp. subtilis str. 168 galE]; UDP-N-acetylglucosamine 4-epimerase (EC 5.1.3.7) [Homo sapiens GALE; Mus musculus Gale; Bacillus subtilis subsp. subtilis str. 168 galE]: UDP-alpha-D-glucose = UDP-alpha-D-galactose
   note: natural substrates
   ids: KEGG R00291; MetaCyc UDPGLUCEPIM-RXN; SABIO-RK 70,8974; BRENDA BR195
- UDP-glucose-hexose-1-phosphate uridylyltransferase (EC 2.7.7.12) [Homo sapiens GALT; Mus musculus Galt; Saccharomyces cerevisiae S288C GAL7; Escherichia coli K-12 galT; Bacillus subtilis subsp. subtilis str. 168 galT]: UDP-alpha-D-glucose + alpha-D-galactose 1-phosphate = alpha-D-glucose 1-phosphate + UDP-alpha-D-galactose
   note: natural substrates
   ids: KEGG R00955; MetaCyc GALACTURIDYLYLTRANS-RXN; SABIO-RK 1268,8526; BRENDA BR47861,BS410564
- N-acetylgalactosamine kinase (EC 2.7.1.157) [Homo sapiens GALK2; Mus musculus Galk2]; N-acetylhexosamine 1-kinase (EC 2.7.1.162); galactokinase (EC 2.7.1.6) [Homo sapiens GALK1; Mus musculus Galk1; Saccharomyces cerevisiae S288C GAL1; Escherichia coli K-12 galK; Arabidopsis thaliana GAL1; Bacillus subtilis subsp. subtilis str. 168 galK]: ATP + alpha-D-galactose = ADP + alpha-D-galactose 1-phosphate
   note: natural substrates
   ids: KEGG R01092; MetaCyc GALACTOKIN-RXN; SABIO-RK 1354; BRENDA BR47790,BS357670,BS376316
- Aldose 1-epimerase (EC 5.1.3.3) [Homo sapiens GALM; Mus musculus Galm; Saccharomyces cerevisiae S288C GAL10; Escherichia coli K-12 galM; Bacillus subtilis subsp. subtilis str. 168 galM]; no enzyme assigned: alpha-D-galactose = beta-D-galactose
   note: natural substrates
   ids: MetaCyc ALDOSE1EPIM-RXN,TRANS-RXN-21; SABIO-RK 7775; BRENDA BS953
- phosphoglucosamine mutase (EC 5.4.2.10) [Escherichia coli K-12 glmM; Bacillus subtilis subsp. subtilis str. 168 glmM]; phosphoglucomutase (alpha-D-glucose-1,6-bisphosphate-dependent) (EC 5.4.2.2) [Homo sapiens PGM1, PGM2; Mus musculus Pgm1, Pgm2; Saccharomyces cerevisiae S288C PGM1, PGM2; Escherichia coli K-12 pgm; Arabidopsis thaliana At1g23190, At1g70730, PGMP; Bacillus subtilis subsp. subtilis str. 168 pgcA]; phosphoacetylglucosamine mutase (EC 5.4.2.3) [Homo sapiens PGM3; Mus musculus Pgm3; Saccharomyces cerevisiae S288C PCM1; Arabidopsis thaliana DRT101]; phosphoglucomutase (glucose-cofactor) (EC 5.4.2.5); phosphomannomutase (EC 5.4.2.8) [Homo sapiens PMM1, PMM2; Mus musculus Pmm1, Pmm2; Saccharomyces cerevisiae S288C SEC53; Escherichia coli K-12 manB; Arabidopsis thaliana PMM]: alpha-D-glucose 1-phosphate = D-glucose 6-phosphate
   note: natural substrates
   ids: KEGG R08639; MetaCyc PHOSPHOGLUCMUT-RXN,RXN-16999; SABIO-RK 12817,7674; BRENDA BR18,BS1162
Gene names in square brackets are Swiss-Prot proteins with that EC number.